A KEGG ortholog group

Pathways
* Circadian rhythm (map04710)
* Circadian rhythm - fly (map04711)
* Dopaminergic synapse (map04728)

Functional classification
* KEGG Orthology (KO) > Brite Hierarchies > Protein families: genetic information processing > Transcription factors
* Transcription factors > Eukaryotic type > Basic helix-loop-helix (bHLH) > Factors with PAS domain

Name of this ortholog: aryl hydrocarbon receptor nuclear translocator-like protein 1
KEGG ortholog K02296
Symbol: ARNTL, BMAL1, CYC

Genes in model organisms
* Homo sapiens (human): BMAL1
* Mus musculus (house mouse): Bmal1
* Drosophila melanogaster (fruit fly): cyc
* Rattus norvegicus (rat): Bmal1
* Danio rerio (zebrafish): bmal1b, bmal1a

References
* Kaeffer B and Pardini L. Clock genes of Mammalian cells: practical implications in tissue culture. In Vitro Cell Dev Biol Anim 41:311-20 (2005) doi:10.1007/s11626-005-0001-7
* Isojima Y et al. Molecular mechanism of mammalian circadian clock. J Biochem 134:777-84 (2003) doi:10.1093/jb/mvg219
* Schoenhard JA et al. Regulation of the PAI-1 promoter by circadian clock components: differential activation by BMAL1 and BMAL2. J Mol Cell Cardiol 35:473-81 (2003) doi:10.1016/S0022-2828(03)00051-8
